3-phosphoshikimate 1-carboxyvinyltransferase (gene AROA, UniProt A8Z6D5, HMDBP12963); also called 5-enolpyruvylshikimate-3-phosphate synthase, EPSP synthase, EPSPS

Organism: Campylobacter concisus 13826
EC: 2.5.1.19
Specific function: Catalyzes the transfer of the enolpyruvyl moiety of phosphoenolpyruvate (PEP) to the 5-hydroxyl of shikimate-3-phosphate (S3P) to produce enolpyruvyl shikimate-3-phosphate and inorganic phosphate.
Domains: EPSP_synthase (PF00275)

Pathways:
Biosynthesis of amino acids (map01230); Biosynthesis of secondary metabolites (map01110); chorismate biosynthesis; Phenylalanine, tyrosine and tryptophan biosynthesis (map00400)

Associated metabolites:
D-Erythrose; Shikimate-3-phosphate

Gene Ontology:
Biological process: cellular amino acid biosynthetic process; aromatic amino acid family biosynthetic process; chorismate biosynthetic process
Cellular component: cytoplasm
Molecular function: 3-phosphoshikimate 1-carboxyvinyltransferase activity